# Ikbkb (inhibitor of kappaB kinase beta)

Organism: Mus musculus
Source: TRRUST v2
Content: regulatory links found by sentence-based text mining and checked by hand

Activated targets (10):
- Ccl19 (C-C motif chemokine ligand 19): PMID 14691250
- Cxcl10 (C-X-C motif chemokine ligand 10): PMID 19929594
- Cxcl11 (chemokine (C-X-C motif) ligand 11): PMID 14691250
- Cxcl2 (C-X-C motif chemokine ligand 2): PMID 14691250
- Cxcl9 (C-X-C motif chemokine ligand 9): PMID 14691250
- Cxcr4 (C-X-C motif chemokine receptor 4): PMID 14691250
- Nfkb1 (nuclear factor of kappa light polypeptide gene enhancer in B cells 1, p105): PMID 15184672, 20546946, 18701687
- Ptgs2 (prostaglandin-endoperoxide synthase 2): PMID 15919917
- Rps6kb1 (ribosomal protein S6 kinase B1): PMID 19433583
- Tnf (tumor necrosis factor): PMID 14691250

Repressed targets (1):
- Nfkbia (nuclear factor of kappa light polypeptide gene enhancer in B cells inhibitor, alpha): PMID 19136667

Targets, direction not stated (1):
- Trp53 (transformation related protein 53): PMID 24006445
